ModelSEED biochemistry: compounds

1-20:0-2-18:3-digalactosyldiacylglycerol (cpd25259): formula C53H94O15, charge 0, mass 970.0; SMILES CC/C=C\C/C=C\C/C=C\CCCCCCCC(=O)OC(COC(=O)CCCCCCCCCCCCCCCCCCC)COC1OC(COC2OC(CO)C(O)C(O)C2O)C(O)C(O)C1O; InChIKey AZIYMOQTLKCLCR-QYKSGGSCSA-N; synonyms 1-eicosanoyl-2-(9Z,12Z,15Z-octadecatrienoyl)-3-O-[alpha-D-galactosyl-(1->6)-O-beta-D-galactosyl]-sn-glycerol; 1-icosanoyl-2-(9Z,12Z,15Z-octadecatrienoyl)-3-O-[alpha-D-galactosyl-(1->6)-O-beta-D-galactosyl]-sn-glycerol; 20:0-18:3-DGDG; MetaCyc CPD-8421; reaction: UDP-galactose + 1-20:0-2-18:3-monogalactosyldiacylglycerol <=> UDP + H+ + 1-20:0-2-18:3-digalactosyldiacylglycerol (rxn22702)
1-(11Z-eicosenoyl)-2-(9Z,12Z,15Z-octadecatrienoyl)-3-O-[alpha-D-galactosyl-(1->6)-O-beta-D-galactosyl]-sn-glycerol (cpd25260): formula C53H92O15, charge 0, mass 968.0; SMILES CC/C=C\C/C=C\C/C=C\CCCCCCCC(=O)O[C@H](COC(=O)CCCCCCCCC/C=C\CCCCCCCC)CO[C@@H]1O[C@H](CO[C@H]2O[C@H](CO)[C@H](O)[C@H](O)[C@H]2O)[C@H](O)[C@H](O)[C@H]1O; InChIKey RHFVMXCXPUFTQI-AKURILJBSA-N; synonyms 1-(11Z-icosenoyl)-2-(9Z,12Z,15Z-octadecatrienoyl)-3-O-[alpha-D-galactosyl-(1->6)-O-beta-D-galactosyl]-sn-glycerol; 1-20:1-2-18:3-digalactosyldiacylglycerol; 20:1-18:3-DGDG; MetaCyc CPD-8422; reaction: UDP-galactose + 1-(11Z-eicosenoyl)-2-(9Z,12Z,15Z-octadecatrienoyl)-3-O-beta-D-galactosyl-sn-glycerol <=> UDP + H+ + 1-(11Z-eicosenoyl)-2-(9Z,12Z,15Z-octadecatrienoyl)-3-O-[alpha-D-galactosyl-(1->6)-O-beta-D-galactosyl]-sn-glycerol (rxn22704)
1-(11Z,14Z-eicosadienoyl)-2-(9Z,12Z-octadecadienoyl)-3-O-[alpha-D-galactosyl-(1->6)-O-beta-D-galactosyl]-sn-glycerol (cpd25261): formula C53H92O15, charge 0, mass 968.0; SMILES CCCCC/C=C\C/C=C\CCCCCCCCCC(=O)OC[C@H](CO[C@@H]1O[C@H](CO[C@H]2O[C@H](CO)[C@H](O)[C@H](O)[C@H]2O)[C@H](O)[C@H](O)[C@H]1O)OC(=O)CCCCCCC/C=C\C/C=C\CCCCC; InChIKey RPKITLPVMBBYBR-JZKMGYDRSA-N; synonyms 1-(11Z,14Z-icosadienoyl)-2-(9Z,12Z-octadecadienoyl)-3-O-[alpha-D-galactosyl-(1->6)-O-beta-D-galactosyl]-sn-glycerol; 1-20:2-2-18:2-digalactosyldiacylglycerol; 20:2-18:2-DGDG; MetaCyc CPD-8423; reaction: UDP-galactose + 1-(11Z,14Z-eicosadienoyl)-2-(9Z,12Z-octadecadienoyl)-3-O-beta-D-galactosyl-sn-glycerol <=> UDP + H+ + 1-(11Z,14Z-eicosadienoyl)-2-(9Z,12Z-octadecadienoyl)-3-O-[alpha-D-galactosyl-(1->6)-O-beta-D-galactosyl]-sn-glycerol (rxn22705)
1-(11Z,14Z-eicosadienoyl)-2-(9Z,12Z,15Z-octadecatrienoyl)-3-O-[alpha-D-galactosyl-(1->6)-O-beta-D-galactosyl]-sn-glycerol (cpd25262): formula C53H90O15, charge 0, mass 966.0; SMILES CC/C=C\C/C=C\C/C=C\CCCCCCCC(=O)O[C@H](COC(=O)CCCCCCCCC/C=C\C/C=C\CCCCC)CO[C@@H]1O[C@H](CO[C@H]2O[C@H](CO)[C@H](O)[C@H](O)[C@H]2O)[C@H](O)[C@H](O)[C@H]1O; InChIKey XDZWXEXAMRUDOI-JISONETDSA-N; synonyms 1-(11Z,14Z-icosadienoyl)-2-(9Z,12Z,15Z-octadecatrienoyl)-3-O-[alpha-D-galactosyl-(1->6)-O-beta-D-galactosyl]-sn-glycerol; 1-20:2-2-18:3-digalactosyldiacylglycerol; 20:2-18:3-DGDG; MetaCyc CPD-8424; reaction: UDP-galactose + 1-(11Z,14Z-eicosadienoyl)-2-(9Z,12Z,15Z-octadecatrienoyl)-3-O-beta-D-galactosyl-sn-glycerol <=> UDP + H+ + 1-(11Z,14Z-eicosadienoyl)-2-(9Z,12Z,15Z-octadecatrienoyl)-3-O-[alpha-D-galactosyl-(1->6)-O-beta-D-galactosyl]-sn-glycerol (rxn22706)
1-(11Z,14Z,17Z-eicosatrienoyl)-2-(9Z,12Z,15Z-octadecatrienoyl)-3-O-[alpha-D-galactosyl-(1->6)-O-beta-D-galactosyl]-sn-glycerol (cpd25263): formula C53H88O15, charge 0, mass 964.0; SMILES CC/C=C\C/C=C\C/C=C\CCCCCCCCCC(=O)OC[C@H](CO[C@@H]1O[C@H](CO[C@H]2O[C@H](CO)[C@H](O)[C@H](O)[C@H]2O)[C@H](O)[C@H](O)[C@H]1O)OC(=O)CCCCCCC/C=C\C/C=C\C/C=C\CC; InChIKey BBUVNCVXFZWFLK-TURNKSRHSA-N; synonyms 1-(11Z,14Z,17Z-icosatrienoyl)-2-(9Z,12Z,15Z-octadecatrienoyl)-3-O-[alpha-D-galactosyl-(1->6)-O-beta-D-galactosyl]-sn-glycerol; 1-20:3-2-18:3-digalactosyldiacylglycerol; 20:3-18:3-DGDG; MetaCyc CPD-8425; reaction: UDP-galactose + 1-(11Z,14Z,17Z-eicosatrienoyl)-2-(9Z,12Z,15Z-octadecatrienoyl)-3-O-beta-D-galactosyl-sn-glycerol <=> UDP + H+ + 1-(11Z,14Z,17Z-eicosatrienoyl)-2-(9Z,12Z,15Z-octadecatrienoyl)-3-O-[alpha-D-galactosyl-(1->6)-O-beta-D-galactosyl]-sn-glycerol (rxn22707)
(4E,8Z)-sphingadienine-18:0, ceramide (cpd25265): formula C36H69NO3, charge 0, mass 563.0; SMILES CCCCCCCCC/C=C\CC/C=C/[C@@H](O)[C@H](CO)NC(=O)CCCCCCCCCCCCCCCCC; InChIKey WNPWDGNHTKGEDS-VZDSUTIGSA-N; synonyms (4E,8Z)-sphingadienine-octadecanoate; (4E,8Z)-sphingadienine-octadecanoic acid; (4E,8Z)-sphingadienine-stearic acid; 4,8-sphingadienine-18:0, ceramide; N-(octadecanoyl)-(4E,8Z)-sphinga-4,8-dienine; N-(stearoyl)-(4E,8Z)-sphinga-4,8-dienine; N-octadecanoyl-4,8-sphingadienine; N-octadecanoyl-sphinga-4,8-dienine; MetaCyc CPD-8428
4,8-sphingadienine-2-hydroxy-11:0, ceramide (cpd25266): formula C29H55NO4, charge 0, mass 481.0; SMILES CCCCCCCCC/C=C/CC/C=C/[C@@H](O)[C@H](CO)NC(=O)[C@@H](O)CCCCCCCCC; InChIKey BJOOZVRXQJKFLX-NEFPZFIQSA-N; synonyms N-(2-hydroxyundecanoyl)-(4E,8E)-sphinga-4,8-dienine; N-(2-hydroxyundecanoyl)-sphinga-4,8-dienine; N-(2-hydroxyundecanoyl)-4,8-sphingadienine; MetaCyc CPD-8429
4,8-sphingadienine-2-hydroxy-12:0, ceramide (cpd25267): formula C30H57NO4, charge 0, mass 495.0; SMILES CCCCCCCCC/C=C/CC/C=C/[C@@H](O)[C@H](CO)NC(=O)[C@@H](O)CCCCCCCCCC; InChIKey POOOTUBYIGVPQB-GFTMGNORSA-N; synonyms N-(2-hydroxydodecanoyl)-(4E,8E)-sphinga-4,8-dienine; N-(2-hydroxydodecanoyl)-sphinga-4,8-dienine; N-(2-hydroxydodecanoyl)-4,8-sphingadienine; MetaCyc CPD-8430
4,8-sphingadienine-2-hydroxy-13:0, ceramide (cpd25268): formula C31H59NO4, charge 0, mass 509.0; SMILES CCCCCCCCC/C=C/CC/C=C/[C@@H](O)[C@H](CO)NC(=O)[C@@H](O)CCCCCCCCCCC; InChIKey NFZHZBZONXPYAQ-FQCADPMKSA-N; synonyms N-(2-hydroxytridecanoyl)-(4E,8E)-sphinga-4,8-dienine; N-(2-hydroxytridecanoyl)-sphinga-4,8-dienine; N-(2-hydroxytridecanoyl)-4,8-sphingadienine; MetaCyc CPD-8431
4,8-sphingadienine-2-hydroxy-14:0, ceramide (cpd25269): formula C32H61NO4, charge 0, mass 523.0; SMILES CCCCCCCCC/C=C/CC/C=C/[C@@H](O)[C@H](CO)NC(=O)[C@@H](O)CCCCCCCCCCCC; InChIKey OXGAGPAURVYCEQ-XFROVPJWSA-N; synonyms N-(2-hydroxytetradecanoyl)-(4E,8E)-sphinga-4,8-dienine; N-(2-hydroxytetradecanoyl)-sphinga-4,8-dienine; N-(2-hydroxytetradecanoyl)-4,8-sphingadienine; MetaCyc CPD-8432
4,8-sphingadienine-2-hydroxy-15:0, ceramide (cpd25270): formula C33H63NO4, charge 0, mass 537.0; SMILES CCCCCCCCC/C=C/CC/C=C/[C@@H](O)[C@H](CO)NC(=O)[C@@H](O)CCCCCCCCCCCCC; InChIKey BKSGURPARYMZLY-GYTDHAPSSA-N; synonyms N-(2-hydroxypentadecanoyl)-(4E,8E)-sphinga-4,8-dienine; N-(2-hydroxypentadecanoyl)-sphinga-4,8-dienine; N-(2-hydroxypentadecanoyl)-4,8-sphingadienine; MetaCyc CPD-8433
4,8-sphingadienine-2-hydroxy-16:0, ceramide (cpd25271): formula C34H65NO4, charge 0, mass 551.0; SMILES CCCCCCCCC/C=C/CC/C=C/[C@@H](O)[C@H](CO)NC(=O)[C@@H](O)CCCCCCCCCCCCCC; InChIKey BGCIWBMYVKHZNX-RDAYETSBSA-N; synonyms N-(2-hydroxyhexadecanoyl)-(4E,8E)-sphinga-4,8-dienine; N-(2-hydroxyhexadecanoyl)-sphinga-4,8-dienine; N-(2-hydroxyhexadecanoyl)-4,8-sphingadienine; MetaCyc CPD-8434
4,8-sphingadienine-2-hydroxy-18:0, ceramide (cpd25272): formula C36H69NO4, charge 0, mass 579.0; SMILES CCCCCCCCC/C=C/CC/C=C/[C@@H](O)[C@H](CO)NC(=O)[C@@H](O)CCCCCCCCCCCCCCCC; InChIKey FLDOHWSTFPNSFC-MSLJYDQLSA-N; synonyms N-(2-hydroxyoctadecanoyl)-(4E,8E)-sphinga-4,8-dienine; N-(2-hydroxyoctadecanoyl)-sphinga-4,8-dienine; N-(2-hydroxyoctadecanoyl)-4,8-sphingadienine; MetaCyc CPD-8435
4,8-sphingadienine-2-hydroxy-19:0, ceramide (cpd25273): formula C37H71NO4, charge 0, mass 593.0; SMILES CCCCCCCCC/C=C/CC/C=C/[C@@H](O)[C@H](CO)NC(=O)[C@@H](O)CCCCCCCCCCCCCCCCC; InChIKey JDFFHSAZHLSUGB-AXEFNBKCSA-N; synonyms N-(2-hydroxynonadecanoyl)-(4E,8E)-sphinga-4,8-dienine; N-(2-hydroxynonadecanoyl)-sphinga-4,8-dienine; N-(2-hydroxynonadecanoyl)-4,8-sphingadienine; MetaCyc CPD-8436
4,8-sphingadienine-2-hydroxy-20:0, ceramide (cpd25274): formula C38H73NO4, charge 0, mass 607.0; SMILES CCCCCCCCC/C=C/CC/C=C/[C@@H](O)[C@H](CO)NC(=O)[C@@H](O)CCCCCCCCCCCCCCCCCC; InChIKey VEFFHOUFMFSQDR-VHDDQTJGSA-N; synonyms N-(2-hydroxyeicosanoyl)-4,8-sphingadienine; N-(2-hydroxyeicosanoyl)-sphinga-4,8-dienine; N-(2-hydroxyicosanoyl)-(4E,8E)-sphinga-4,8-dienine; N-(2-hydroxyicosanoyl)-sphinga-4,8-dienine; N-(2-hydroxyicosanoyl)-4,8-sphingadienine; MetaCyc CPD-8437
4,8-sphingadienine-2-hydroxy-21:0, ceramide (cpd25275): formula C39H75NO4, charge 0, mass 621.0; SMILES CCCCCCCCC/C=C/CC/C=C/[C@@H](O)[C@H](CO)NC(=O)[C@@H](O)CCCCCCCCCCCCCCCCCCC; InChIKey GCMHFZXSFGXOEE-GBHBHWIUSA-N; synonyms N-(2-hydroxyheneicosanoyl)-4,8-sphingadienine; N-(2-hydroxyheneicosanoyl)-sphinga-4,8-dienine; N-(2-hydroxyhenicosanoyl)-(4E,8E)-sphinga-4,8-dienine; N-(2-hydroxyhenicosanoyl)-sphinga-4,8-dienine; N-(2-hydroxyhenicosanoyl)-4,8-sphingadienine; MetaCyc CPD-8438
4,8-sphingadienine-2-hydroxy-22:0, ceramide (cpd25276): formula C40H77NO4, charge 0, mass 635.0; SMILES CCCCCCCCC/C=C/CC/C=C/[C@@H](O)[C@H](CO)NC(=O)[C@@H](O)CCCCCCCCCCCCCCCCCCCC; InChIKey CDXFXTJQNXLRGQ-RYBCZLINSA-N; synonyms N-(2-hydroxydocosanoyl)-(4E,8E)-sphinga-4,8-dienine; N-(2-hydroxydocosanoyl)-sphinga-4,8-dienine; N-(2-hydroxydocosanoyl)-4,8-sphingadienine; MetaCyc CPD-8439
4,8-sphingadienine-2-hydroxy-23:0, ceramide (cpd25277): formula C41H79NO4, charge 0, mass 649.0; SMILES CCCCCCCCC/C=C/CC/C=C/[C@@H](O)[C@H](CO)NC(=O)[C@@H](O)CCCCCCCCCCCCCCCCCCCCC; InChIKey HDOAFAWPMSBHGT-NCEPXBPKSA-N; synonyms N-(2-hydroxytricosanoyl)-(4E,8E)-sphinga-4,8-dienine; N-(2-hydroxytricosanoyl)-sphinga-4,8-dienine; N-(2-hydroxytricosanoyl)-4,8-sphingadienine; MetaCyc CPD-8440
4,8-sphingadienine-2-hydroxy-24:0, ceramide (cpd25278): formula C42H81NO4, charge 0, mass 663.0; SMILES CCCCCCCCC/C=C/CC/C=C/[C@@H](O)[C@H](CO)NC(=O)[C@@H](O)CCCCCCCCCCCCCCCCCCCCCC; InChIKey LFXYMUVNQLVMDF-LSWBCFFHSA-N; synonyms N-(2-hydroxytetracosanoyl)-(4E,8E)-sphinga-4,8-dienine; N-(2-hydroxytetracosanoyl)-sphinga-4,8-dienine; N-(2-hydroxytetracosanoyl)-4,8-sphingadienine; MetaCyc CPD-8441
4,8-sphingadienine-2-hydroxy-25:0, ceramide (cpd25279): formula C43H83NO4, charge 0, mass 677.0; SMILES CCCCCCCCC/C=C/CC/C=C/[C@@H](O)[C@H](CO)NC(=O)[C@@H](O)CCCCCCCCCCCCCCCCCCCCCCC; InChIKey OSIOUSNLYOATQC-KQHSRQCRSA-N; synonyms N-(2-hydroxypentacosanoyl)-(4E,8E)-sphinga-4,8-dienine; N-(2-hydroxypentacosanoyl)-sphinga-4,8-dienine; N-(2-hydroxypentacosanoyl)-4,8-sphingadienine; MetaCyc CPD-8442
4,8-sphingadienine-2-hydroxy-26:0, ceramide (cpd25280): formula C44H85NO4, charge 0, mass 691.0; SMILES CCCCCCCCC/C=C/CC/C=C/[C@@H](O)[C@H](CO)NC(=O)[C@@H](O)CCCCCCCCCCCCCCCCCCCCCCCC; InChIKey ALFGKGZXMIJVQE-PHSQLSBUSA-N; synonyms N-(2-hydroxyhexacosanoyl)-(4E,8E)-sphinga-4,8-dienine; N-(2-hydroxyhexacosanoyl)-sphinga-4,8-dienine; N-(2-hydroxyhexacosanoyl)-4,8-sphingadienine; MetaCyc CPD-8443
N-(2-hydroxyundecanoyl)-4-hydroxysphinganine (cpd25282): formula C29H59NO5, charge 0, mass 501.0; SMILES CCCCCCCCCCCCCC[C@@H](O)[C@@H](O)[C@H](CO)NC(=O)C(O)CCCCCCCCC; InChIKey LFGWTSNJVUCYAA-SHDBXLOZSA-N; synonyms N-(2-hydroxyundecanoyl)-phytosphingosine; phytosphingosine-2-hydroxy-11:0, ceramide; MetaCyc CPD-8447
N-(2-hydroxydodecanoyl)-4-hydroxysphinganine (cpd25283): formula C30H61NO5, charge 0, mass 515.0; SMILES CCCCCCCCCCCCCC[C@@H](O)[C@@H](O)[C@H](CO)NC(=O)C(O)CCCCCCCCCC; InChIKey JJAZXIBNMHUGFX-VKAIGLIFSA-N; synonyms N-(2-hydroxydodecanoyl)-phytosphingosine; phytosphingosine-2-hydroxy-12:0, ceramide; MetaCyc CPD-8448
N-(2-hydroxytridecanoyl)-4-hydroxysphinganine (cpd25284): formula C31H63NO5, charge 0, mass 529.0; SMILES CCCCCCCCCCCCCC[C@@H](O)[C@@H](O)[C@H](CO)NC(=O)C(O)CCCCCCCCCCC; InChIKey YELIPOKKMDESCH-KKPBEDLQSA-N; synonyms N-(2-hydroxytridecanoyl)-phytosphingosine; phytosphingosine-2-hydroxy-13:0, ceramide; MetaCyc CPD-8449
N-(2-hydroxytetradecanoyl)-4-hydroxysphinganine (cpd25285): formula C32H65NO5, charge 0, mass 543.0; SMILES CCCCCCCCCCCCCC[C@@H](O)[C@@H](O)[C@H](CO)NC(=O)C(O)CCCCCCCCCCCC; InChIKey WSGDXSYLEUNHJC-LRBNLHMASA-N; synonyms N-(2-hydroxytetradecanoyl)-phytosphingosine; phytosphingosine-2-hydroxy-14:0, ceramide; MetaCyc CPD-8450